FAR2 (fatty acyl CoA reductase 2)
Signalling relations curated in SPIKE. Organism: Homo sapiens.

- Upstream: MYC activates (+) FAR2 by transcription regulation. MYC putative target genes [Zeller 2006, PMID 17093053]